MNXR118793: ginsenosidase type III

Reaction: ginsenoside Mc + 2 D-glucose = (20S)-ginsenoside Rc + 2 H2O
Mass and charge balanced.
EC numbers: 3.2.1.191 (ginsenosidase type III); 3.2.1.z

The same reaction in each source database:
- MetaCyc RXN-14601: ginsenoside Rc + 2 H2O => ginsenoside Mc + 2 D-glucopyranose
- ModelSEED rxn42209: 2 H2O + ginsenoside Rc = 2 D-Glucose + ginsenoside C-Mc
